Tryptophan catabolism leading to NAD+ production
Homo sapiens pathway, WikiPathways WP4210
Classified as: nicotinamide adenine dinucleotide biosynthetic pathway; nicotinamide adenine dinucleotide metabolic pathway; kynurenine metabolic pathway; de novo nicotinamide adenine dinucleotide biosynthetic pathway; nicotinamide adenine nucleotide utilization pathway; nicotinamide adenine dinucleotide biosynthesis, the salvage pathway; tryptophan degradation pathway

Scheme of mammalian tryptophan catabolism. Briefly, in mammalian cells, tryptophan is used mostly for protein synthesis. In a second quantitatively important pathway (driven by IDO in most cell types and by TDO more specifically in liver cells), it is the starting point of the kynurenine pathway. The kynurenine pathway gives birth to several metabolites, providing the appropriate enzymes that metabolize the various kynurenine intermediates are expressed. The main route of the kynurenine pathway leads to the formation of N -formyl kynurenine, L -kynurenine, 3-hydroxykynurenine, 3-hydroxyanthra- nilic acid, quinolinic acid, nicotinic acid, and in fine nicotinamine adenine dinucleotides. Additional lateral branches of the kynurenine pathway lead to the formation of other terminal kynurenines, such as KA, xanthurenic acid, and anthranilic acid. Kynurenines indicated in boldface type ( i.e. L -kynurenine and KA) correspond to the most abundant kynurenines found in caput epididymal tissue. Outside the kynurenine pathway, tryptophan is also the precursor of serotonin and melatonin. A very small proportion of tryptophan is also transformed into indol derivatives, such as indoxyl acetic acid. Conversion of Trp to N -formyl kynurenine is achieved via IDO and/or TDO. 

The kynurenine pathway can lead to the intracellular NAD+ production and consumption. De novo synthesis begins with the conversion of tryptophan to quinolate, which is converted to NaMN. NaMN is then adenylylated to form nicotinic acid adenine dinucleotide (NaAD+), which is converted to NAD+. NAD+-consuming enzymes break the bond between the Nam and ADP-ribosyl moieties. Nam, which is also provided in the diet, is salvaged to NMN, which is adenylylated to form NAD+. Na, which is provided in the diet and, potentially, by bacterial degradative pathways in vertebrates, is salvaged to form NaMN. NR, which occurs extracellularly in blood and milk and can be provided in the diet, is salvaged to NMN. Na and Nam are also converted to nicotinuric acid and N-methylnicotinamide elimination products.

Interactions:
- Tryptophan (Trp) => Indoxyl acetic acid (IAA) (dashed line; PMID 21189261)
- Tryptophan (Trp) -> [protein synthesis] (PMID 21189261)
- Tryptophan (Trp) -> 5-HT (PMID 21189261)
- Tryptophan (Trp) => N-formyl kynurenine (catalysed by IDO (IDO1), TDO (TDO2); PMID 21189261)
- 5-HT -> [Serotonin/melatonin production] (PMID 21189261)
- N-formyl kynurenine => L-kynurenine (catalysed by AFMID; PMID 21189261)
- L-kynurenine => Kynurenic acid (KA) (catalysed by KAT (AADAT); aminotransferase in mitochondrial inner membrane [PMID: 4400078]; PMID 21189261, 4400078)
- L-kynurenine => 3-OH kynurenine (HK) (catalysed by K3H (KMO); 3-hydroxylase in mitochondrial outer membrane [PMID: 4400078]; PMID 21189261, 4400078)
- L-kynurenine => Anthranilic acid (AA) + L-alanine (catalysed by KYNU; hydrolase in cytosol [PMID: 4400078]; PMID 21189261, 4400078)
- 3-OH kynurenine (HK) => Xanthurenic acid (XA) (catalysed by KAT (AADAT); PMID 21189261)
- 3-OH kynurenine (HK) => 3-OH anthranilic acid (HAA) (catalysed by KYNU; PMID 21189261)
- 3-OH anthranilic acid (HAA) => 2-Amino-3-carboxymuconate semialdehyde (catalysed by 3-hydroxyanthranilate dioxygenase (HAAO); PMID 17161604)
- 3-OH anthranilic acid (HAA) => Quinolinic acid (QA) (catalysed by 3-HAO (HAAO); PMID 21189261)
- 2-Amino-3-carboxymuconate semialdehyde => Quinolinic acid (QA) (spontaneous condensation and rearrangement; PMID 17161604)
- Quinolinic acid (QA) => Nicotinic acid (NA) (catalysed by QPRT; PMID 21189261)
- Quinolinic acid (QA) => Nicotinic acid mononucleotide (catalysed by QPRT; PMID 17161604)
- Nicotinic acid (NA) => Nicotinic acid mononucleotide (catalysed by Naprt; PMID 17161604)
- Nicotinic acid (NA) => Nicotinuric acid (PMID 17161604)
- Nicotinic acid (NA) => Nicotinamide (PMID 21189261)
- Nicotinic acid mononucleotide => Nicotinic acid adenine dinucleotide (NaAD+) (catalysed by (Nmnat1, Nmnat2, Nmnat3); adenylylated; PMID 17161604)
- Nicotinic acid adenine dinucleotide (NaAD+) => NAD+ (catalysed by Nadsyn1; PMID 17161604)
- NAD+ => Nam + ADP-ribosyl (catalysed by NAD+-consuming enzymes; PMID 17161604)
- Nam => NMN (catalysed by PBEF (NAMPT); PMID 17161604)
- Nam => N-methylnicotinamide (PMID 17161604)
- NMN => NAD+ (catalysed by (Nmnat1, Nmnat2, Nmnat3); adenylylated; PMID 17161604)
- Anthranilic acid (AA) => 3-OH anthranilic acid (HAA) (PMID 21189261)
- NR => NMN (catalysed by (Nrk1 (NMRK1), Nrk2 (NMRK2)); PMID 17161604)

Genes and proteins (16): HAAO, NMRK1, IDO1, NAPRT, NAMPT, NMNAT1, NADSYN1, TDO2, AFMID, AADAT, KMO, KYNU, QPRT, NMNAT2, NMNAT3, NMRK2

Metabolites: Nicotinic acid mononucleotide, NMN, NAD+, Nicotinic acid adenine dinucleotide (NaAD+), Nicotinuric acid, 5-HT, N-methylnicotinamide, Tryptophan (Trp), L-alanine, 2-Amino-3-carboxymuconate semialdehyde, ADP-ribosyl, NR, N-formyl kynurenine, L-kynurenine, 3-OH kynurenine (HK), 3-OH anthranilic acid (HAA), Quinolinic acid (QA), Nicotinic acid (NA), Nicotinamide, Kynurenic acid (KA), Xanthurenic acid (XA), Anthranilic acid (AA), Indoxyl acetic acid (IAA), Nam

Linked pathways: protein synthesis; Serotonin/melatonin production
Notes on components:
- Nrk1 (NMRK1): nicotinamide riboside kinases
- NMN: Nicotinamide Mononucleotide
- Nicotinic acid adenine dinucleotide (NaAD+): Assuming that NAADP+ is referred to (since the phosphate group is needed for stabilisation).
- 5-HT: pre-cursor for serotonin/melatonin
- IDO (IDO1): in most cell types
- Naprt: Na phosphoribosyltransferase
- 3-HAO (HAAO): 3-hydroxyamino oxidase ( 3HAO )
- PBEF (NAMPT): Nam phosphoribosyltransferase
- ADP-ribosyl: aka ADP ribose
- NR: N-ribosylnicotinamide = NR
- NR: occurs extracellularly in blood and milk and can be provided in the diet
- Nadsyn1: aka glutamine-dependent NAD+ synthetase
- L-kynurenine: most abundant kynurenines found in caput epididymal tissue
- Nicotinic acid (NA): Provided by diet and, potentially, by bacterial degradative pathways in vertebrates
- Kynurenic acid (KA): most abundant kynurenines found in caput epididymal tissue
- TDO (TDO2): in liver cells
- AFMID: formaminase (arylformamidase; AFMID )
- KAT (AADAT): kynurenine aminotransferase ( KAT ; also known as AADAT)
- K3H (KMO): kynurenine 3-hydroxylase ( K3H ; also known as KMO)
- QPRT: phosphoribosyltransferase
- Indoxyl acetic acid (IAA): indol derivative
- Nrk2 (NMRK2): nicotinamide riboside kinases
References:
- Jrad-Lamine A et al. (2011) Deficient tryptophan catabolism along the kynurenine pathway reveals that the epididymis is in a unique tolerogenic state. J Biol Chem. PMID 21189261
- Belenky P et al. (2007) NAD+ metabolism in health and disease. Trends Biochem Sci. PMID 17161604
- Okamoto H et al. (1971) Kynurenine metabolism in hyperthyroidism. A biochemical basis for the low NAD(P) level in hyperthyroid rat liver. J Biol Chem. PMID 4400078